Relations of Homo sapiens HNF4A in Comparative Toxicogenomics Database, through Pathway Commons
Gene-to-gene relations here were derived automatically, often by joining two papers through a shared chemical. They need not mean that one gene acts on the other.

HNF4A controls consumption of emodin [PMID 32538071].
HNF4A controls expression of CYP2C9; CYP3A4 [PMID 25069801]; CYP7A1 [PMID 30709899]; HNF1A [PMID 32687838]; PECAM1 [PMID 34974051]; TNFSF15 [PMID 34974051]; UGT2B7.
HNF4A has its expression controlled by AHR [PMID 34974051]; HDAC2 [PMID 34974051]; IGF1; NR1I2 [PMID 21127053]; TNF.
HNF4A has its state changed by ADCYAP1 [PMID 19926922, 21768169]; ADCYAP1R1 [PMID 19926922, 21768169]; ADIPOQ [PMID 19081562, 21768169]; AGL [PMID 17992261, 24700805]; AHR [PMID 8738555, 17992261]; AKR1C3 [PMID 19010312, 20036328, 21768169]; AKR1C4 [PMID 21570127, 21768169]; ALDH1A1 [PMID 27793605, 30709899]; ALDH1A2 [PMID 10862743, 12547725, 16166285, 16368932, 16818722, 16982809 and 4 more]; ALDH1A3 [PMID 16207763, 16836633, 17473173, 17526768, 18831967, 21138835 and 1 more]; BMP15 [PMID 21768169, 22366471]; BMP2 [PMID 20639315, 21768169, 23313114]; CD247 [PMID 19106115, 20371703, 24792400]; CD28 [PMID 19106115, 20371703, 24792400]; CD3D [PMID 19106115, 20371703, 24792400]; CD3E [PMID 19106115, 20371703, 24792400]; CD3G [PMID 19106115, 20371703, 24792400]; CGA [PMID 19501113, 20378682, 20926582, 21768169, 22451503]; CGB3 [PMID 8263139, 16085667, 18191855, 18832102, 19368227, 19541795 and 13 more]; CGB5 [PMID 8263139, 16085667, 18191855, 18832102, 19368227, 19541795 and 13 more]; CGB8 [PMID 8263139, 16085667, 18191855, 18832102, 19368227, 19541795 and 13 more]; COMT [PMID 15288375, 21768169]; CRH [PMID 17170093, 21768169]; CX3CL1 [PMID 18292196, 21768169]; CYP11A1 [PMID 11502818, 15819722, 21768169].
HNF4A has its state changed by CYP19A1 [PMID 9435150, 16024248, 16030167, 16054388, 16569475, 21259292 and 4 more]; CYP1A1 [PMID 21768169, 31374317]; CYP26A1 [PMID 18059332, 30709899]; CYP26B1 [PMID 29379198, 30709899]; CYP27B1 [PMID 16494812, 19106115, 20371703, 21542014, 26704532]; CYP2C19 [PMID 9714305, 21768169]; DEK [PMID 17992261, 28558019]; ESR1 [PMID 16061840, 17992261, 21768169, 31520823]; ESRRA [PMID 20351196, 21768169]; F2 [PMID 21768169, 22207716]; F2R [PMID 21768169, 22207716]; F2RL3 [PMID 21768169, 22207716]; FAM66C [PMID 17992261, 34418280]; FGF21 [PMID 15902306, 17992261]; FGF23 [PMID 15264182, 15917335, 16020653, 19106115, 20371703]; FGF8 [PMID 21768169]; FGF9 [PMID 21768169, 22798350, 22872763]; FSHB [PMID 8263139, 17028438, 17099214, 17656051, 18325989, 18511507 and 23 more]; G3BP1 [PMID 17992261, 35945655]; GC [PMID 6894152, 19106115, 20371703]; GDF9 [PMID 21768169, 22366471]; GNRH1 [PMID 19261682, 21768169]; GSTA1 [PMID 21768169, 23650189]; GSTA3 [PMID 18426392, 21768169, 23650189]; HCAR2 [PMID 16386710, 30709899].
HNF4A has its state changed by HCAR3 [PMID 16386710, 30709899]; HMOX1 [PMID 21660147, 30709899]; HNF1B [PMID 17992261, 32623698]; HSD17B1 [PMID 16054388, 18855374, 21768169]; HSD17B12 [PMID 16166196, 17280614, 17641292, 21768169]; HSD17B2 [PMID 16054388, 21768169]; HSD17B4 [PMID 16054388, 21768169]; HSD17B7 [PMID 16054388, 21768169]; HSD3B1 [PMID 16054388, 21768169]; IGF1 [PMID 17656051, 17992261, 19081562, 21239528, 21315524, 21768169 and 6 more]; IGF2 [PMID 21768169, 24055520]; INS [PMID 3511099, 7956951, 8725009, 8895337, 9589670, 11162573 and 20 more]; KCND2 [PMID 17992261, 34418280]; LEP [PMID 19849856, 21768169]; LEPR [PMID 19849856, 21768169]; LHB [PMID 8263139, 16740971, 17154301, 19394185, 19617652, 19926922 and 9 more]; LPL [PMID 17992261, 20628023]; MAPK1 [PMID 20371703]; MAPK3 [PMID 12740371, 16351573, 17317687, 20371703, 21598922, 21708125 and 3 more]; MIR23B [PMID 17992261, 34418280]; NAMPT [PMID 21768169, 23315983]; NAT2 [PMID 17992261]; NCOA1 [PMID 20371703]; NCOR1 [PMID 20371703]; NCOR2 [PMID 20371703].
HNF4A has its state changed by NOG [PMID 20639315, 21768169]; NR0B2 [PMID 17992261, 22062806]; NR1I2 [PMID 17992261, 24204015, 26616219]; NR5A1 [PMID 20045459, 21768169]; NUPR1 [PMID 16822955, 17992261]; PAEP [PMID 15852231, 21768169]; PAPPA [PMID 20130263, 21768169]; PKM [PMID 17992261, 22574221]; POMC [PMID 19489000, 21332028, 21768169]; PON2 [PMID 16185677, 17992261]; PPARA [PMID 17992261, 20404010]; PPARG [PMID 17992261, 30709899, 32623698]; PPARGC1A [PMID 20371703]; PRL [PMID 2943108, 12650681, 21768169]; PTGDS [PMID 16386710, 30709899]; PTGS1 [PMID 16386710, 30709899]; PTH [PMID 15891005, 19106115, 20371703]; RAD50 [PMID 21520325, 21768169]; RBP4 [PMID 17992261, 31228551]; RDH10 [PMID 16982809, 30709899]; RETN [PMID 14671216, 17992261]; RNASEL [PMID 17992261, 24651439]; SDR16C5 [PMID 27793605, 30709899]; SGK2 [PMID 17992261, 24204015]; SLC2A1 [PMID 17992261, 21265952, 23615963].
HNF4A has its state changed by SLC5A1 [PMID 17992261, 23927891]; SMAD2 [PMID 21768169]; SMAD3 [PMID 21768169]; SULT1E1 [PMID 21768169]; SULT2A1 [PMID 21764778]; TGFB1 [PMID 18511507, 18635743, 21768169]; TNF [PMID 7956951, 16030167, 16891052, 17992261, 19092986, 20943792 and 1 more]; VIP [PMID 19926922, 21768169]; YWHAZ [PMID 17992261, 35945655].
HNF4A is affected by 17beta-estradiol [PMID 21768169, 23184660]; 4-hydroxynon-2-enal [PMID 12419474]; 5-azacytidine [PMID 27590069]; 5-fluorouracil [PMID 34151400]; Alisol B [PMID 35745142]; CGP 52608 [PMID 28238834]; Copper [PMID 20875833]; GW 4064 [PMID 31437187]; Glucose [PMID 17992261]; N(alpha)-methyl-L-tryptophan [PMID 31054353]; N,N,N',N'-tetrakis(2-pyridylmethyl)ethylenediamine [PMID 19637192]; Nonylphenol [PMID 34974051]; U0126 [PMID 20371703, 24819614]; Zinc deficiency [PMID 19637192]; aflatoxin B1 [PMID 20106945, 22100608]; all-trans-retinoic acid [PMID 30709899, 31600526]; allyl isothiocyanate [PMID 25069801]; anthra[1,9-cd]pyrazol-6(2H)-one [PMID 19883121]; baicalin [PMID 32687838]; benzo[a]pyrene [PMID 20106945, 27901495, 32234424]; bisphenol A [PMID 23184660, 25181051, 27502578, 32622090]; bosentan [PMID 29761207]; butanal [PMID 26079696]; cadmium dichloride [PMID 35457000]; calcitriol [PMID 19106115, 20371703].
HNF4A is affected by cerulenin [PMID 17992261]; chrysin [PMID 32220030]; clothianidin [PMID 31626844]; cyclosporin A [PMID 19770486, 20106945, 25562108, 30008028, 32253466]; cylindrospermopsin [PMID 30500929]; deoxynivalenol [PMID 28865950]; dexamethasone [PMID 12837037, 15965953, 17978169, 19022236, 20888898, 24399729]; diallyl trisulfide [PMID 16382202]; dicrotophos [PMID 28302478]; emodin [PMID 32538071]; estriol [PMID 23184660]; fonofos [PMID 22847954]; fructose [PMID 17992261, 18563319, 19196556]; fulvestrant [PMID 23184660]; hexadecanoic acid [PMID 30547786]; hydrogen peroxide [PMID 32220030]; methapyrilene [PMID 28935588]; methimazole [PMID 29990518]; methyl methanesulfonate [PMID 21527772]; mifepristone [PMID 19022236]; ochratoxin A [PMID 16251485, 23358140, 30008028]; oleic acid [PMID 30547786]; palmitoyl-CoA [PMID 17992261]; paracetamol [PMID 29067470]; parathion [PMID 22847954].
HNF4A is affected by perfluorononanoic acid [PMID 32588087]; perfluorooctane-1-sulfonic acid [PMID 18692542, 27153767, 32253466]; perfluorooctanoic acid [PMID 22609092, 25092180, 25868421, 26879310, 27153767, 30657992 and 2 more]; potassium bromate [PMID 30008028]; progesterone [PMID 21768169]; propanal [PMID 26079696]; quercitrin [PMID 25193878]; raloxifene hydrochloride [PMID 23184660]; rifampicin [PMID 21127053, 21292004, 21764778]; rimonabant [PMID 31981244]; silicon dioxide [PMID 25895662]; sodium arsenite [PMID 19822182, 25610880, 29301061, 29361514, 32844245, 34032870 and 1 more]; terbufos [PMID 22847954]; thapsigargin [PMID 25616597]; trichlorfon [PMID 20143881]; triclosan [PMID 30510588]; urethane [PMID 28818685]; valproic acid [PMID 30008028]; zearalenone [PMID 28865950].
HNF4A is in a complex with CYP24A1; CYP2A6; CYP2C9; CYP7A1; FOXO1; HNF1A; MED1; NCOA1; NCOA2; NCOA6; NR1I2; NR1I3; PCK1; PPARGC1A; RORA; SHBG; SULT1E1; TF; VDR.